EC 1.1.1.347: geraniol dehydrogenase (NAD+) (BRENDA)
Synonyms: GeDH, geoA, geraniol DH
KEGG pathways: Limonene and pinene degradation; Microbial metabolism in diverse environments
MetaCyc pathways: beta myrcene degradation; geraniol and nerol degradation; limonene degradation IV (anaerobic); salicin biosynthesis; salicortin biosynthesis; toluene degradation to benzoate
BRENDA pathways: isoprenoid biosynthesis

Protein:
- Carpoglyphus lactis [Noge 2008]
- geoA (H1ZV38); Castellaniella defragrans, Castellaniella defragrans 65Phen [Lueddeke 2012]

Natural substrates and products:
- geraniol + NAD+ -> geranial + NADH + H+; Castellaniella defragrans, Castellaniella defragrans 65Phen [Lueddeke 2012]
- geraniol + NAD+ => geranial + NADH + H+ (the enzyme selectively oxidizes geraniol); Carpoglyphus lactis [Noge 2008]

Substrates and products:
- NADP+ is ineffective as a cofactor. The enzyme does not use nerol as substrate. Straight-chain alcohols such as 1-octanol, 2-buten-1-ol, 1-butanol and ethanol serve as poor substrates; Carpoglyphus lactis [Noge 2008]
- phenazine methosulfate is not accepted as an electron acceptor; Castellaniella defragrans, Castellaniella defragrans 65Phen [Lueddeke 2012]
- the enzyme cannot use phenazine methosulfate as alternative acceptor; Castellaniella defragrans, Castellaniella defragrans 65Phen [Lueddeke 2012]
- (2E,6E)-farnesol + NAD+ -> (2E,6E)-farnesyl aldehyde + NADH + H+ (50% activity compared to geraniol); Carpoglyphus lactis [Noge 2008]
- (S)-perillyl alcohol + NAD+ -> ? + NADH + H+ (most efficient substrate); Castellaniella defragrans [Lueddeke 2012]
- (S)-perillyl alcohol + NAD+ -> perillyl aldehyde + NADH; Castellaniella defragrans [Lueddeke 2012]
- 3-methyl-2-buten-1-ol + NAD+ -> 3-methyl-but-2-enal + NADH + H+ (4.3% activity compared to geraniol); Carpoglyphus lactis [Noge 2008]
- benzyl alcohol + NAD+ -> ?; Castellaniella defragrans [Lueddeke 2012]
- benzyl alcohol + NAD+ -> benzaldehyde + NADH + H+; Castellaniella defragrans, Castellaniella defragrans 65Phen [Lueddeke 2012]
- citronellol + NAD+ -> ?; Castellaniella defragrans [Lueddeke 2012]
- citronellol + NAD+ -> citronellal + NADH + H+; Castellaniella defragrans [Lueddeke 2012]
- citronellol + NAD+ -> citronellal + NADH + H+ (4.3% activity compared to geraniol); Carpoglyphus lactis [Noge 2008]
- cumic alcohol + NAD+ -> ?; Castellaniella defragrans [Lueddeke 2012]
- geraniol + dichlorophenolindophenol -> ?; Castellaniella defragrans [Lueddeke 2012]
- geraniol + oxidized dichlorophenolindophenol -> geranial + reduced dichlorophenolindophenol; Castellaniella defragrans [Lueddeke 2012]
- nerol + NAD+ -> ?; Castellaniella defragrans [Lueddeke 2012]
- nerol + NAD+ -> neral + NADH + H+; Castellaniella defragrans, Castellaniella defragrans 65Phen [Lueddeke 2012]
- p-cumic alcohol + NAD+ -> ? + NADH + H+; Castellaniella defragrans [Lueddeke 2012]

Cofactors:
- NADPH is ineffective as a cosubstrate; Castellaniella defragrans [Lueddeke 2012]
- NAD+ (NADP+ is ineffective as cofactor); Carpoglyphus lactis [Noge 2008]
- NAD+ (dependent on, no activity with NADP+); Castellaniella defragrans [Lueddeke 2012]
- NADH (enzyme reduces one molecule of NAD+ to NADH per geraniol molecule provided); Castellaniella defragrans [Lueddeke 2012]

Metals and ions:
- Zn2+ (contains zinc); Castellaniella defragrans [Lueddeke 2012]

Inhibitors (-):
- 1-cyclohexyl-N-(2-morpholinoethyl)carbodiimide (I80 of less than 34 mM); Castellaniella defragrans [Lueddeke 2012]
- diethylpyrocarbonate (I80 of less than 17 mM); Castellaniella defragrans [Lueddeke 2012]
- EDTA (7 mM, 96% inhibition; 7 mM EDTA inhibits the enzyme by 96%); Castellaniella defragrans [Lueddeke 2012]
- N-ethylmaleimide (I80 of less than 0.5 mM); Castellaniella defragrans [Lueddeke 2012]

KM:
- 0.0033 mM for geraniol (recombinant enzyme, in 100 mM glycine-NaOH, pH 9.4, at 21°C); Castellaniella defragrans [Lueddeke 2012]
- 0.0044 mM for (S)-perillyl alcohol (recombinant enzyme, in 100 mM glycine-NaOH, pH 9.4, at 21°C); Castellaniella defragrans [Lueddeke 2012]
- 0.005 mM for geraniol (pH 9.4, 21°C); Castellaniella defragrans [Lueddeke 2012]
- 0.006 mM for cumic alcohol (recombinant enzyme, in 100 mM glycine-NaOH, pH 9.4, at 21°C); Castellaniella defragrans [Lueddeke 2012]
- 0.007 mM for (S)-perillyl alcohol (native enzyme, in 100 mM glycine-NaOH, pH 9.4, at 21°C); Castellaniella defragrans [Lueddeke 2012]
- 0.007 mM for (S)-perillyl alcohol (pH 9.4, 21°C); Castellaniella defragrans [Lueddeke 2012]
- 0.021 mM for cumic alcohol (native enzyme, in 100 mM glycine-NaOH, pH 9.4, at 21°C); Castellaniella defragrans [Lueddeke 2012]
- 0.021 mM for p-cumic alcohol (pH 9.4, 21°C); Castellaniella defragrans [Lueddeke 2012]
- 0.0232 mM for nerol (recombinant enzyme, in 100 mM glycine-NaOH, pH 9.4, at 21°C); Castellaniella defragrans [Lueddeke 2012]
- 0.045 mM for nerol (native enzyme, in 100 mM glycine-NaOH, pH 9.4, at 21°C); Castellaniella defragrans [Lueddeke 2012]
- 0.045 mM for nerol (pH 9.4, 21°C); Castellaniella defragrans [Lueddeke 2012]
- 0.05 mM for geraniol (native enzyme, in 100 mM glycine-NaOH, pH 9.4, at 21°C); Castellaniella defragrans [Lueddeke 2012]
- 0.051 mM for geraniol (in 50 mM Tris-HCl (pH 8.5), at 22°C); Carpoglyphus lactis [Noge 2008]
- 0.0575 mM for citronellol (recombinant enzyme, in 100 mM glycine-NaOH, pH 9.4, at 21°C); Castellaniella defragrans [Lueddeke 2012]
- 0.0595 mM for NAD+ (in 50 mM Tris-HCl (pH 8.5), at 22°C); Carpoglyphus lactis [Noge 2008]
- 0.086 mM for citronellol (native enzyme, in 100 mM glycine-NaOH, pH 9.4, at 21°C); Castellaniella defragrans [Lueddeke 2012]
- 0.086 mM for citronellol (pH 9.4, 21°C); Castellaniella defragrans [Lueddeke 2012]
- 0.1157 mM for benzyl alcohol (recombinant enzyme, in 100 mM glycine-NaOH, pH 9.4, at 21°C); Castellaniella defragrans [Lueddeke 2012]
- 0.17 mM for benzyl alcohol (native enzyme, in 100 mM glycine-NaOH, pH 9.4, at 21°C); Castellaniella defragrans [Lueddeke 2012]
- 0.17 mM for benzyl alcohol (pH 9.4, 21°C); Castellaniella defragrans [Lueddeke 2012]

kcat:
- 2996 s-1 for geraniol (in 50 mM Tris-HCl (pH 8.5), at 22°C); Carpoglyphus lactis [Noge 2008]

kcat/KM:
- 100 mM-1 s-1 for citronellol (native enzyme, in 100 mM glycine-NaOH, pH 9.4, at 21°C); Castellaniella defragrans [Lueddeke 2012]
- 100 mM-1 s-1 for citronellol (pH 9.4, 21°C); Castellaniella defragrans [Lueddeke 2012]
- 110 mM-1 s-1 for benzyl alcohol (recombinant enzyme, in 100 mM glycine-NaOH, pH 9.4, at 21°C); Castellaniella defragrans [Lueddeke 2012]
- 1570 mM-1 s-1 for geraniol (native enzyme, in 100 mM glycine-NaOH, pH 9.4, at 21°C); Castellaniella defragrans [Lueddeke 2012]
- 1570 mM-1 s-1 for geraniol (pH 9.4, 21°C); Castellaniella defragrans [Lueddeke 2012]
- 2020 mM-1 s-1 for (S)-perillyl alcohol (native enzyme, in 100 mM glycine-NaOH, pH 9.4, at 21°C); Castellaniella defragrans [Lueddeke 2012]
- 2020 mM-1 s-1 for (S)-perillyl alcohol (pH 9.4, 21°C); Castellaniella defragrans [Lueddeke 2012]
- 220 mM-1 s-1 for benzyl alcohol (native enzyme, in 100 mM glycine-NaOH, pH 9.4, at 21°C); Castellaniella defragrans [Lueddeke 2012]
- 220 mM-1 s-1 for benzyl alcohol (pH 9.4, 21°C); Castellaniella defragrans [Lueddeke 2012]
- 310 mM-1 s-1 for nerol (native enzyme, in 100 mM glycine-NaOH, pH 9.4, at 21°C); Castellaniella defragrans [Lueddeke 2012]
- 310 mM-1 s-1 for nerol (pH 9.4, 21°C); Castellaniella defragrans [Lueddeke 2012]
- 310 mM-1 s-1 for nerol (recombinant enzyme, in 100 mM glycine-NaOH, pH 9.4, at 21°C); Castellaniella defragrans [Lueddeke 2012]
- 3550 mM-1 s-1 for (S)-perillyl alcohol (recombinant enzyme, in 100 mM glycine-NaOH, pH 9.4, at 21°C); Castellaniella defragrans [Lueddeke 2012]
- 50 mM-1 s-1 for citronellol (recombinant enzyme, in 100 mM glycine-NaOH, pH 9.4, at 21°C); Castellaniella defragrans [Lueddeke 2012]
- 520 mM-1 s-1 for cumic alcohol (native enzyme, in 100 mM glycine-NaOH, pH 9.4, at 21°C); Castellaniella defragrans [Lueddeke 2012]
- 520 mM-1 s-1 for p-cumic alcohol (pH 9.4, 21°C); Castellaniella defragrans [Lueddeke 2012]
- 58800 mM-1 s-1 for geraniol (in 50 mM Tris-HCl (pH 8.5), at 22°C); Carpoglyphus lactis [Noge 2008]
- 620 mM-1 s-1 for geraniol (recombinant enzyme, in 100 mM glycine-NaOH, pH 9.4, at 21°C); Castellaniella defragrans [Lueddeke 2012]
- 940 mM-1 s-1 for cumic alcohol (recombinant enzyme, in 100 mM glycine-NaOH, pH 9.4, at 21°C); Castellaniella defragrans [Lueddeke 2012]

Specific activity:
- the crude cell extract shows a specific activity of 0.056 units/mg, while the 114fold purified enzyme shows a specific activity of 4.33 units/mg at pH 9.4 and 21°C; Castellaniella defragrans [Lueddeke 2012]
- 0.016 µmol/min/mg (crude enzyme, in 50 mM Tris-HCl (pH 8.5), at 22°C); Carpoglyphus lactis [Noge 2008]
- 31 µmol/min/mg (after 1879fold purification, in 50 mM Tris-HCl (pH 8.5), at 22°C); Carpoglyphus lactis [Noge 2008]
- 4.33 µmol/min/mg (pH 9.4, 21°C); Castellaniella defragrans [Lueddeke 2012]

Function:
- physiological function (the enzyme plays an important role in the biosynthesis of neral, an alarm pheromone in Carpoglyphus lactis); Carpoglyphus lactis [Noge 2008]

Expression:
- up-regulated (activitiy is induced during growth with limonene in comparison to growth with acetate); Castellaniella defragrans [Lueddeke 2012]
- up-regulated (enzyme activity is induced during growth with limonene in comparison to growth with acetate); Castellaniella defragrans [Lueddeke 2012]

Subunits:
- dimer (2 * 38272, calculated); Castellaniella defragrans [Lueddeke 2012]
- homodimer (2 * 38272, calculated from amino acid sequence); Castellaniella defragrans [Lueddeke 2012]
- homodimer (2 * 39000, SDS-PAGE); Castellaniella defragrans [Lueddeke 2012]
- monomer (1 * 40630, calculated from amino acid sequence); Carpoglyphus lactis [Noge 2008]
- monomer (1 * 42800, active form, SDS-PAGE); Carpoglyphus lactis [Noge 2008]

Molecular weight:
- 38272 Da (2 * 38272, calculated); Castellaniella defragrans [Lueddeke 2012]
- 38272 Da (2 * 38272, calculated from amino acid sequence); Castellaniella defragrans [Lueddeke 2012]
- 39000 Da (2 * 39000, SDS-PAGE); Castellaniella defragrans [Lueddeke 2012]
- 40630 Da (1 * 40630, calculated from amino acid sequence); Carpoglyphus lactis [Noge 2008]
- 42800 Da (1 * 42800, active form, SDS-PAGE); Carpoglyphus lactis [Noge 2008]
- 52000 Da (gel filtration); Castellaniella defragrans [Lueddeke 2012]
- 52000-91000 Da (gel filtration); Castellaniella defragrans [Lueddeke 2012]
- 56200 Da (gel filtration); Carpoglyphus lactis [Noge 2008]
- 85000 Da (PAGE); Castellaniella defragrans [Lueddeke 2012]

pH optimum:
- 9; Carpoglyphus lactis [Noge 2008]
- 9.4; Castellaniella defragrans [Lueddeke 2012]

pH range:
- 7-10 (as the pH increases from 7.0 to 7.5, there is a sharp increase in enzyme activity whereas the activity decreases sharply beyond pH 10.0); Carpoglyphus lactis [Noge 2008]

Temperature optimum:
- 25 °C; Carpoglyphus lactis [Noge 2008]

Cloning:
- expressed in Escherichia coli strain BL21 Star(DE3); Castellaniella defragrans [Lueddeke 2012]
- expression in Escherichia coli; Castellaniella defragrans [Lueddeke 2012]

Purification:
- ammonium sulfate precipitation, Toyopearl phenyl-650M column chromatography, Toyopearl HW-50F column chromatography, DEAE-cellulose column chromatography, Blue-Cellulofine column chromatography, MonoQ column chromatography and Superdex 200gel filtration; Carpoglyphus lactis [Noge 2008]
- DEAE column chromatography and phenyl-Sepharose 6 gel filtration; Castellaniella defragrans [Lueddeke 2012]

Names used:
- GeDH; Carpoglyphus lactis, Castellaniella defragrans [Noge 2008, Lueddeke 2012]
- geoA; Castellaniella defragrans [Lueddeke 2012]
- geraniol DH; Castellaniella defragrans [Lueddeke 2012]

References:
[Noge 2008] Noge, K.; Kato, M.; Mori, N.; Kataoka, M.; Tanaka, C.; Yamasue, Y.; Nishida, R.; Kuwahara, Y. Geraniol dehydrogenase, the key enzyme in biosynthesis of the alarm pheromone, from the astigmatid mite Carpoglyphus lactis (Acari: Carpoglyphidae) (2008), FEBS J., 275, 2807-2817.
[Lueddeke 2012] Lueddeke, F.; Wuelfing, A.; Timke, M.; Germer, F.; Weber, J.; Dikfidan, A.; Rahnfeld, T.; Linder, D.; Meyerdierks, A.; Harder, J. Geraniol and geranial dehydrogenases induced in anaerobic monoterpene degradation by Castellaniella defragrans (2012), Appl. Environ. Microbiol., 78, 2128-2136.